Causal activity model. Organism: Danio rerio.

1. nitric oxide binding, enabled by thap4 [direct assay: PMID 36075159]

Gene products: thap4

Model: nitric oxide binding enabled by thap4 (D.rerio)